MdcY regulon
Magnetospirillum magneticum AMB-1, RegPrecise 3

Biological process: Malonate metabolism
Regulator family: GntR/Others
Regulator locus tag: amb3585
Regulog: MdcY - Rhodospirillales
Regulator type: Transcription factor
Size: 4 genes in 2 operons
Method: comparative genomics reconstruction; positions are relative to the first gene's start codon

Regulated operons:
Operon matB-amb2561-fadB
  Site: TTGGATACAA at 25 (score 4.4)
  matB (amb3584): Malonyl-CoA synthase
  amb2561 (amb3583): Enoyl-CoA hydratase (EC 4.2.1.17)
  fadB (amb3582): Dehydrogenase with different specificities
Operon mdcY
  Sites: TTGTATACGT at -107 (score 4.1); ATGTATACTC at -41 (score 3.9)
  mdcY (amb3585): Transcriptional regulator of malonate metabolism, GntR family
